Caption: Schematic summary of the regulators of tetanus toxin (TeNT) synthesis of this study. Two two-component systems (TCSs) (RS13815 and RS10155) as well as CodY are positive regulators. They activate the transcription of tetR and tent, only CodY acts directly by interacting with the promoter of tent (Ptent). In addition, the TCS RS04785 increases the extracellular TeNT level without or only weakly affecting the total synthesis by interacting with Ptent. One TCS (RS07315) is a negative regulator that interacts with (Ptent) and (PtetR). The TCS RS05750 has a moderate negative effect by weakly and indirectly decreasing tent and tetR transcription. Inorganic phosphate (Pi) and carbonate are environmental factors that influence TeNT synthesis through the TCS pathway and/or through the general metabolism.
Paper: Tetanus Toxin Synthesis is Under the Control of A Complex Network of Regulatory Genes in Clostridium tetani. Diana Chapeton-Montes, et al. Toxins (Basel). 2020 May;12(5):328. PMC7290440, F9
Pathway figure: Schematic summary of the regulators of tetanus toxin (TeNT) synthesis of this study
